kras (ZFIN:ZDB-GENE-040808-67)
GO-CAM causal activity model. Organism: Danio rerio.

Annotated activities:
- kras acts causally upstream of or within embryonic cranial skeleton morphogenesis [mutant phenotype: PMID 22302539]
- kras acts causally upstream of or within heart development [mutant phenotype: PMID 22302539]
- kras acts causally upstream of or within hemopoiesis [mutant phenotype: PMID 18682746]